NFIC (nuclear factor I C)
Homo sapiens, OmniPath curated transcription factor targets

Targets, with the resources that list them (34):
- ALAS1 (5'-aminolevulinate synthase 1): CollecTRI, DoRothEA, RegNetwork, TRED, TRRUST; PMID 15123725
- ACTB (actin beta): DoRothEA, PAZAR; PMID 9571041
- CYP17A1 (cytochrome P450 family 17 subfamily A member 1): CollecTRI, DoRothEA, DoRothEA-A, ExTRI, NFIRegulomeDB, PAZAR, RegNetwork, TRED, TRRUST; PMID 11463853, 14684846
- RHO (rhodopsin): DoRothEA, PAZAR; PMID 11333267
- FHL5 (four and a half LIM domains 5): TRRUST; PMID 16565071
- GTF3C2 (general transcription factor IIIC subunit 2): CollecTRI, DoRothEA, RegNetwork, TRED, TRRUST; PMID 11118217
- CCL2 (C-C motif chemokine ligand 2): CollecTRI, CytReg, DoRothEA, GEREDB, TRRUST; PMID 11164890, 16206198
- HMGB1 (high mobility group box 1): CollecTRI, DoRothEA, RegNetwork, TRED, TRRUST; PMID 11245470
- GUCY1B1 (guanylate cyclase 1 soluble subunit beta 1): CollecTRI, DoRothEA, RegNetwork, TRED, TRRUST; PMID 14504408
- IRS2 (insulin receptor substrate 2): CollecTRI, DoRothEA, GEREDB, TRRUST; PMID 19755487
- COL1A1 (collagen type I alpha 1 chain): CollecTRI, DoRothEA, RegNetwork, TRED, TRRUST; PMID 10082137, 7504695
- SMUG1 (single-strand-selective monofunctional uracil-DNA glycosylase 1): CollecTRI, DoRothEA, ExTRI, RegNetwork, TRED, TRRUST; PMID 14642566
- TFPI2 (tissue factor pathway inhibitor 2): CollecTRI, DoRothEA, RegNetwork, TRED, TRRUST; PMID 12757776
- COL1A2 (collagen type I alpha 2 chain): CollecTRI, DoRothEA, ExTRI, JASPAR, PAZAR, ReMap; PMID 7768510, 12760745
- PROC (protein C, inactivator of coagulation factors Va and VIIIa): CollecTRI, DoRothEA, DoRothEA-A, ExTRI, GEREDB, ORegAnno, PAZAR, RegNetwork, TRED; PMID 15933209, 8945631, 9174162
- SLC2A4 (solute carrier family 2 member 4): CollecTRI, DoRothEA, DoRothEA-A, PAZAR, RegNetwork, TRED; PMID 9571041
- SLC34A2 (solute carrier family 34 member 2): CollecTRI, DoRothEA, RegNetwork, TRED, TRRUST; PMID 15458926
- FABP7 (fatty acid binding protein 7): CollecTRI, DoRothEA, ExTRI, RegNetwork, TRED, TRRUST; PMID 10896661, 19540848, 21771320, 23839947
- HGF (hepatocyte growth factor): CollecTRI, DoRothEA, HOCOMOCO, TRRUST; PMID 10860846
- HSD11B2 (hydroxysteroid 11-beta dehydrogenase 2): CollecTRI, DoRothEA, RegNetwork, TRED, TRRUST; PMID 17551100
- ITGA5 (integrin subunit alpha 5): ARACNe-GTEx, CollecTRI, DoRothEA, TRRUST; PMID 18775869
- CYP1A1 (cytochrome P450 family 1 subfamily A member 1): CollecTRI, DoRothEA, ExTRI, RegNetwork, TRED, TRRUST; PMID 10490621, 11093759, 11239493
- JUN (Jun proto-oncogene, AP-1 transcription factor subunit): CollecTRI, DoRothEA, FANTOM4, RegNetwork, TRED, TRRUST; PMID 10403485
- GFAP (glial fibrillary acidic protein): CollecTRI, DoRothEA, ExTRI, RegNetwork, TFactS, TRED, TRRUST; PMID 16565071, 16606365, 19540848, 23839947
- VWF (von Willebrand factor): CollecTRI, DoRothEA, ExTRI, RegNetwork, TRED, TRRUST; PMID 11895773, 20431063
- MATN1 (matrilin 1): CollecTRI, DoRothEA, RegNetwork, TRED, TRRUST; PMID 7730325
- POLE2 (DNA polymerase epsilon 2, accessory subunit): CollecTRI, DoRothEA, RegNetwork, TRED, TRRUST; PMID 11433027
- POLD2 (DNA polymerase delta 2, accessory subunit): CollecTRI, DoRothEA, RegNetwork, TRED, TRRUST; PMID 10978529
- C4BPB (complement component 4 binding protein beta): CollecTRI, DoRothEA, ExTRI, RegNetwork, TRED, TRRUST; PMID 8598458
- SRSF2 (serine and arginine rich splicing factor 2): DoRothEA, PAZAR; PMID 12760745
- COL18A1 (collagen type XVIII alpha 1 chain): CollecTRI, DoRothEA, RegNetwork, TRED, TRRUST; PMID 11093745
- GTF3C1 (general transcription factor IIIC subunit 1): CollecTRI, DoRothEA, RegNetwork, TRED, TRRUST; PMID 11118217
- TFAP2A (transcription factor AP-2 alpha): CollecTRI, DoRothEA, DoRothEA-A, NFIRegulomeDB, PAZAR, RegNetwork, TRED; PMID 8692702
- CSH1 (chorionic somatomammotropin hormone 1): CollecTRI, DoRothEA, DoRothEA-A, HTRI, HTRIdb, TRRUST; PMID 10715552
